Alanine, aspartate and glutamate metabolism and Arginine and proline metabolism and D-Glutamine and D-glutamate metabolism and Nitrogen metabolism and Taurine and hypotaurine metabolism in Kluyveromyces lactis NRRL Y-1140
Subsystem of OptFlux repository model iOD907, a genome-scale metabolic model of Kluyveromyces lactis NRRL Y-1140. It holds 1 reaction and 2 genes.

- C00026 2-Oxoglutarate + C00004 NADH + C00014 NH3 + C00080 H+ => C00001 H2O + C00003 NAD+ + C00025 L-Glutamate in the cytoplasmic. R00243 C3 (2-Oxoglutarate+NH3+NADH+H+=>L-Glutamate+NAD++H2O) (EC 1.4.1.2, 1.4.1.3, 1.4.1.4), encoded by GDH2_KLULA_KLLA0D08481g or GDH3_KLULA_KLLA0F00594g.